ELN: pathway-derived functional interactions
Reactome functional interaction network. Organism: Homo sapiens.

- ELN is acted on by [catalysis] LOX, LOXL1.
- ELN is acted on by [expression control] EP300, FOS, JUN, NFIC.
- ELN is functionally linked, without direction, to [same complex, shared input] FBLN5, MFAP2, MFAP5.